Phospholipase D1 (PLD1, UniProt Q13393)

Organism: Homo sapiens
EC: 3.1.4.4

Reactions catalysed
PC => Phosphatidic Acid

Reactions it takes part in
Ras-related protein Ral-A + Transforming protein RhoA => Phospholipase D1

Regulation
Transforming protein RhoA activates (+) Phospholipase D1
Ras-related protein Ral-A activates (+) Phospholipase D1
Ras-related C3 botulinum toxin substrate 1 activates (+) Phospholipase D1
Phospholipase D1 activates (+) Phosphatidic Acid

Function
Implicated as a critical step in numerous cellular pathways, including signal transduction, membrane trafficking, and the regulation of mitosis. May be involved in the regulation of perinuclear intravesicular membrane traffic (By similarity).